protomycinolide IV synthase 2
KEGG ortholog K24559
Symbol: mycAII

[Reactions catalysed]
  3 Malonyl-CoA + 5 Methylmalonyl-CoA + 7 NADPH + 7 H+ <=> Protomycinolide IV + 8 CoA + 8 CO2 + 4 H2O + 7 NADP+ (R12660)

[Pathways]
  Biosynthesis of 12-, 14- and 16-membered macrolides (map00522)
  Metabolic pathways (map01100)

[Modules]
  Mycinamicin biosynthesis, malonyl-CoA + methylmalonyl-CoA => protomycinolide IV => mycinamicin II (M00934)

[Functional classification]
  KEGG Orthology (KO) > Brite Hierarchies > Protein families: metabolism > Polyketide biosynthesis proteins
  Polyketide biosynthesis proteins > Polyketide synthase (PKS) > Modular type I PKS > cis-AT PKS > Protomycinolide IV synthase

[References]
  Anzai Y et al. The targeted inactivation of polyketide synthase mycAV in the mycinamicin producer, Micromonospora griseorubida, and a complementation study. FEMS Microbiol Lett 238:315-20 (2004) doi:10.1016/j.femsle.2004.07.050
